MNXR96799: Carboxymycobactin Fe loading reaction spontaneous

Reaction: Iron(III) chelated carboxymycobactin T (R=8 carbon, final carbon is carboxyl group) (MNXM11903) = Fe(3+) (MNXM1370984) + Carboxymycobactin T (R=8 carbon, final carbon is carboxyl group) (MNXM8372)
Not balanced or not checked.
Compounds:
- Iron(III) chelated carboxymycobactin T (R=8 carbon, final carbon is carboxyl group) (MNXM11903; biggM:fcmcbtt)
- Fe(3+) (MNXM1370984; chebi:29034), Fe, charge 3, SMILES [Fe+3]
- Carboxymycobactin T (R=8 carbon, final carbon is carboxyl group) (MNXM8372; biggM:cmcbtt)

The same reaction in each source database:
- BiGG CMCBTFU: Iron (Fe3+) + Carboxymycobactin T (R=8 carbon, final carbon is carboxyl group) = Iron(III) chelated carboxymycobactin T (R=8 carbon, final carbon is carboxyl group)
- BiGG CMCBTFexs (Carboxymycobactin Fe loading reaction spontaneous): Iron(III) chelated carboxymycobactin T (R=8 carbon, final carbon is carboxyl group) = Iron (Fe3+) + Carboxymycobactin T (R=8 carbon, final carbon is carboxyl group)
- ModelSEED rxn10808 (carboxymycobactin-Fe3-unloading; CMCBTFU; carboxymycobactin Fe3 unloading): iron(III) chelated carboxymycobactin T (R=8 carbon, final carbon is carboxyl group) = Fe+3 + carboxymycobactin T (R=8 carbon, final carbon is carboxyl group)
